MNXR172190: 3',5'-nucleoside bisphosphate phosphatase

Reaction: 5'-Phosphoadenylyl-(3',5')-adenosine + H2O = 2 AMP
Not balanced or not checked.
EC numbers: 3.1.3.97 (3',5'-nucleoside bisphosphate phosphatase)

The same reaction in each source database:
- SABIO-RK 14301: H2O + 5'-Phosphoadenylyl-(3',5')-adenosine = 2 AMP
